# Apomorphine hydrochloride (USP)
KEGG drug D02004
Also called: Apomorphine hydrochloride hydrate (JAN); Apokyn (TN); Ixense (TN); Uprima (TN)

[Properties]
Formula: (C17H17NO2)2. 2HCl. H2O
Exact mass: 624.2158
Mol weight: 625.58

[Efficacy]
Antiparkinsonian, Emetic, Dopamine receptor agonist

[Diseases]
Parkinson disease

[Targets]
DRD1
DRD2

[Pathways of the targets]
Neuroactive ligand-receptor interaction (hsa04080)
Dopaminergic synapse (hsa04728)
Parkinson disease (hsa05012)

[Class]
Neuropsychiatric agent
DG01472  Dopamine agonist
DG01967  Antiparkinson agent

[Classification]
Anatomical Therapeutic Chemical (ATC) classification > G GENITO URINARY SYSTEM AND SEX HORMONES > G04 UROLOGICALS > G04B UROLOGICALS > G04BE Drugs used in erectile dysfunction > G04BE07 Apomorphine
Anatomical Therapeutic Chemical (ATC) classification > N NERVOUS SYSTEM > N04 ANTI-PARKINSON DRUGS > N04B DOPAMINERGIC AGENTS > N04BC Dopamine agonists > N04BC07 Apomorphine
USP drug classification > Antiparkinson Agents > Dopamine Agonists > Apomorphine
Therapeutic category of drugs in Japan > 1  Agents affecting nervous system and sensory organs > 11  Agents affecting central nervous system > 116  Antiparkinsonian agents > 1169  Others
Drug groups > Neuropsychiatric agent > DG01472  Dopamine agonist > DG00486  Apomorphine
Drug groups > Neuropsychiatric agent > DG01967  Antiparkinson agent > DG00486  Apomorphine
Drug classes > Neuropsychiatric agent > DG01967  Antiparkinson agent
Target-based classification of drugs > G Protein-coupled receptors > Rhodopsin family > Dopamine > DRD1
Target-based classification of drugs > G Protein-coupled receptors > Rhodopsin family > Dopamine > DRD2
New drug approvals in the USA [br08319.html] > New molecular entities and new therapeutic biological products
New drug approvals in Japan [br08318.html] > Drugs with new active ingredients
New drug approvals in the USA, Europe and Japan [br08328.html] > Approval dates by FDA, EMA and PMDA

[Comment]
Therapeutic category: 1169
ATC code: G04BE07 N04BC07
Chemical structure group: DG00486
Product (DG00486): D02004<JP/US>

[Cross-references]
CAS: 41372-20-7
PubChem: 7849066
ChEBI: 31228
LigandBox: D02004
